Subunit: EMILIN1
Organism: Homo sapiens

Complexes listed under this subunit:
1. EMILIN-1 complex: EMILIN1 x3 [ComplexPortal, PDB; PMID 22566882, 14755292, 10821830; PDB:2oii, PDB:2ka3]